RHEA:56800: cob(II)yrinate a,c diamide + apo-[corrinoid adenosyltransferase] = cob(II)yrinate a,c diamide-[corrinoid adenosyltransferase]

Left side:
- cob(II)yrinate a,c diamide [cob(II)yrinic acid a,c diamide(4−)]: CHEBI:58537; formula C45H56CoN6O12, charge -4; SMILES CC1=C2N3[C@H]([C@H](CC(=O)[O-])[C@@]2(C)CCC(=O)[O-])[C@]2(C)[N+]4=C(C(C)=C5[N+]6=C(C=C7[N+](=C1[C@@H](CCC(=O)[O-])C7(C)C)[Co-2]364)[C@@H](CCC(=O)[O-])[C@]5(C)CC(N)=O)[C@@H](CCC(=O)[O-])[C@]2(C)CC(N)=O
- apo-[corrinoid adenosyltransferase]: GENERIC:14743; reactive part an L-alpha amino acid residue (CHEBI:83228)
Right side:
- cob(II)yrinate a,c diamide-[corrinoid adenosyltransferase]: GENERIC:14745; reactive part cob(II)yrinate a,c diamide (CHEBI:58537); reactive part an L-alpha amino acid residue (CHEBI:83228)
Reaction SMILES (left to right): C/C1=C2/N3[C@H]([C@H](CC(=O)[O-])[C@@]2(C)CCC(=O)[O-])[C@]2(C)/[N+]4=C(C(/C)=C5\[N+]6=C(/C=C7\[N+](=C1[C@@H](CCC(=O)[O-])C7(C)C)[Co-2]364)[C@@H](CCC(=O)[O-])[C@]5(C)CC(N)=O)\[C@@H](CCC(=O)[O-])[C@]2(C)CC(N)=O.*N[C@@H](*)C(*)=O>>C/C1=C2/N3[C@H]([C@H](CC(=O)[O-])[C@@]2(C)CCC(=O)[O-])[C@]2(C)/[N+]4=C(C(/C)=C5\[N+]6=C(/C=C7\[N+](=C1[C@@H](CCC(=O)[O-])C7(C)C)[Co-2]364)[C@@H](CCC(=O)[O-])[C@]5(C)CC(N)=O)\[C@@H](CCC(=O)[O-])[C@]2(C)CC(N)=O.*N[C@@H](*)C(*)=O
Status: approved, chemically balanced.
Cross-references: MetaCyc RXN-19344
Comment: RHEA:56800 part of RHEA:11528

Literature: PMID:5946606, PMID:19236001, PMID:19933577, PMID:11148030, PMID:7860601, PMID:10894741, PMID:11408479
